A biochemical reaction

[Equation]
Serotonin + 5-Methyltetrahydrofolate <=> 5-Methoxytryptamine + Tetrahydrofolate

[Compounds]
* Tetrahydrofolate (C00101, C19H23N7O6)
* 5-Methyltetrahydrofolate (C00440, C20H25N7O6)
* Serotonin (C00780, C10H12N2O)
* 5-Methoxytryptamine (C05659, C11H14N2O)

[Substrate-product pairs]
* Tetrahydrofolate / 5-Methyltetrahydrofolate (RC00113)
* Serotonin / 5-Methoxytryptamine (RC00392)

[Pathways]
* Tryptophan metabolism (map00380)

The reaction described above: serotonin O-methyltransferase
KEGG reaction R02912

[Enzymes]
* (EC 2.1.1.-)

[Orthologs]
* tRNA N(3)-methylcytidine methyltransferase METTL6 (METTL6, K00599): human BUD23, METTL6, HEMK1, METTL2B; Arabidopsis AT1G54650, AT2G26200

[Comment]
* serotonin O-methylase
